Left side:
- 6-hydroxyhexanoate: CHEBI:32383; formula C6H11O3, charge -1; SMILES O=C([O-])CCCCCO
- NADP(+) [NADP(3−)]: CHEBI:58349; formula C21H25N7O17P3, charge -3; SMILES NC(=O)c1ccc[n+]([C@@H]2O[C@H](COP(=O)([O-])OP(=O)([O-])OC[C@H]3O[C@@H](n4cnc5c(N)ncnc54)[C@H](OP(=O)([O-])[O-])[C@@H]3O)[C@@H](O)[C@H]2O)c1
Right side:
- 6-oxohexanoate: CHEBI:18322; formula C6H9O3, charge -1; SMILES O=CCCCCC(=O)[O-]
- NADPH [NADPH(4−)]: CHEBI:57783; formula C21H26N7O17P3, charge -4; SMILES NC(=O)C1=CN([C@@H]2O[C@H](COP(=O)([O-])OP(=O)([O-])OC[C@H]3O[C@@H](n4cnc5c(N)ncnc54)[C@H](OP(=O)([O-])[O-])[C@@H]3O)[C@@H](O)[C@H]2O)C=CC1
- H(+) [hydron]: CHEBI:15378; formula H, charge 1; SMILES [H+]
Reaction SMILES (left to right): O=C([O-])CCCCCO.NC(=O)C1=CC=C[N+]([C@@H]2O[C@H](COP(=O)([O-])OP(=O)([O-])OC[C@H]3O[C@@H](N4C=NC5=C4N=CN=C5N)[C@H](OP(=O)([O-])[O-])[C@@H]3O)[C@@H](O)[C@H]2O)=C1>>O=CCCCCC(=O)[O-].NC(=O)C1=CN([C@@H]2O[C@H](COP(=O)([O-])OP(=O)([O-])OC[C@H]3O[C@@H](N4C=NC5=C4N=CN=C5N)[C@H](OP(=O)([O-])[O-])[C@@H]3O)[C@@H](O)[C@H]2O)C=CC1.[H+]
Status: approved, chemically balanced.

These participants make up RHEA:31267: 6-hydroxyhexanoate + NADP(+) = 6-oxohexanoate + NADPH + H(+)
Cross-references: KEGG R05231
